Candidate Homo sapiens genes, from OCR of the figure and alias matching: MLXIPL, CD36, TG, SREBF1, LIPE, PNPLA2

Caption: . Metabolic alterations that cause hepatic steatosis in insulin-resistant states. Fatty acids in the liver are derived from diet, de novo synthesis, and peripheral adipose tissue. In insulin-resistant states, lipases in adipocytes are not inhibited by insulin, and free fatty acids (FFAs) are released continuously and taken up by hepatocytes. In the liver, hyperinsulinemia induces sterol regulatory element binding protein-1c (SREBP-1c) activity, which increases the de novo synthesis of fatty acids. Fatty acid oxidation in mitochondria is reduced due to the inhibition of carnitine palmitoyl transferase-1 by the malonyl-coenzyme A (CoA) generated from de novo fatty acid synthesis. Therefore, free fatty acids in the liver are preferentially esterified to triglycerides (TG). ChREBP, carbohydrate response element binding protein; VLDL, very low density lipoprotein; ATGL, adipose triglyceride lipase; HSL, hormone sensitive lipase.
Paper: The SCAP/SREBP Pathway: A Mediator of Hepatic Steatosis. Young-Ah Moon. Endocrinol Metab (Seoul). 2017 Mar;32(1):6-10. PMC5368123, F1
Pathway figure: The SCAP/SREBP Pathway: A Mediator of Hepatic Steatosis
